Relations of Homo sapiens VRTN in Comparative Toxicogenomics Database, through Pathway Commons
Gene-to-gene relations here were derived automatically, often by joining two papers through a shared chemical. They need not mean that one gene acts on the other.

VRTN has its expression controlled by NOG [PMID 27188386]; PPARA [PMID 19710929].
VRTN is affected by aflatoxin B1 [PMID 30157460]; all-trans-retinoic acid [PMID 21934132]; benzo[a]pyrene [PMID 27901495]; bis(2-ethylhexyl) phthalate [PMID 31163220]; bisphenol A [PMID 37567409]; cyclosporin A [PMID 27989131]; dorsomorphin [PMID 27188386]; entinostat [PMID 26272509, 27188386]; ivermectin [PMID 32959892]; pirinixic acid [PMID 19710929]; triclosan [PMID 30510588]; valproic acid [PMID 24935251, 25979313].